ASC1 (SGD:S000004722)
GO-CAM causal activity model. Organism: Saccharomyces cerevisiae S288C.

Annotated activities:
- ASC1 has G-protein alpha-subunit binding; input GPA2 [physical interaction: PMID 17591772]
- ASC1 has GDP-dissociation inhibitor activity; input GPA2 [direct assay: PMID 17591772]
- ASC1 acts in mRNA destabilization [mutant phenotype: PMID 31532761]
- ASC1 acts in negative regulation of translation [mutant phenotype: PMID 15340087]
- ASC1 acts in G protein-coupled receptor signaling pathway [mutant phenotype: PMID 17591772]
- ASC1 acts in negative regulation of translational frameshifting [mutant phenotype: PMID 25792604]
- ASC1 acts in negative regulation of glucose mediated signaling pathway [physical interaction: PMID 17591772]
- ASC1 acts in negative regulation of gene expression [mutant phenotype: PMID 31532761]
- ASC1 has ribosome binding [direct assay: PMID 27821475]
Other statements:
- ASC1 (located in cytoplasm) [high throughput direct assay: PMID 11914276]
- ASC1 (part of cytosolic small ribosomal subunit) [direct assay: PMID 15340087]